MNXR183124: reaction in the MetaNetX namespace

Reaction: GDP (MNXM1103285) + (Gal)3 (Glc)1 (GlcNAc)2 (LFuc)3 (Cer)1 (MNXM163061) = GDP-L-fucose (MNXM1106004) + (Gal)3 (Glc)1 (GlcNAc)2 (LFuc)2 (Cer)1 (MNXM163979)
Not balanced or not checked.
Compounds:
- GDP (MNXM1103285; chebi:58189), C10H12N5O11P2, charge -3, SMILES NC1=NC2=C(N=CN2[C@@H]2O[C@H](COP(=O)([O-])OP(=O)([O-])[O-])[C@@H](O)[C@H]2O)C(=O)N1
- (Gal)3 (Glc)1 (GlcNAc)2 (LFuc)3 (Cer)1 (MNXM163061; biggM:fucfucfucgalacglcgal14acglcgalgluside_cho)
- GDP-L-fucose (MNXM1106004; seedM:cpd00272), C16H23N5O15P2, charge -2, SMILES C[C@@H]1O[C@@H](OP(=O)([O-])OP(=O)([O-])OC[C@H]2O[C@@H](N3C=NC4=C3N=C(N)NC4=O)[C@H](O)[C@@H]2O)[C@@H](O)[C@H](O)[C@@H]1O
- (Gal)3 (Glc)1 (GlcNAc)2 (LFuc)2 (Cer)1 (MNXM163979; biggM:fucfucgalacglcgal14acglcgalgluside_cho)

The same reaction in each source database:
- ModelSEED rxn39660: GDP-L-fucose + (Gal)3(Glc)1(GlcNAc)2(LFuc)2(Cer)1 = GDP + (Gal)3(Glc)1(GlcNAc)2(LFuc)3(Cer)1
